A lipid-related gene of Drosophila melanogaster (LIPID MAPS Proteome Database).

Similarity: Belongs to the acyl-CoA oxidase family.
GO function: acyl-CoA dehydrogenase activity (IEA); acyl-CoA oxidase activity (IEA); flavin adenine dinucleotide binding (IEA)
GO process: fatty acid beta-oxidation (IEA)
GO component: peroxisome (ISM)
Domains: Acyl-CoA dehydrogenase/oxidase C-terminal; Acyl-CoA dehydrogenase/oxidase, N-terminal; Acyl-CoA dehydrogenase/oxidase, N-terminal and middle domain; Acyl-CoA oxidase; Acyl-CoA oxidase, C-terminal; Acyl-CoA oxidase/dehydrogenase, central domain; Acyl-coenzyme A oxidase, N-terminal

This is CG4586, CG4586 gene product from transcript CG4586-RA (Drosophila melanogaster).